Cldn2
Organism: Mus musculus
Protein name: Claudin-2

Receptors in cell-cell communication lists:
Cldn2 (Claudin-2): listed by CellChatDB v2; CLDN signalling; cell-cell contact; PMID 31942240